Caption: Function of C55P in Escherichia coli. (A) Schematic representation of the role of C55P in the biosynthesis of peptidoglycan, O‐antigen, and enterobacterial common antigen (ECA). Peptidoglycan biosynthesis is initiated by the enzymatic action of MraY, while O‐antigen and ECA biosynthesis are initiated by the enzymatic action of WecA. After each multistep enzymatic reaction, the generated compounds are transported to the outside of the cytoplasmic membrane by specific transporters. The arrows indicate enzymatic reactions and actions of transporters. (B) The function of C55P in the peptidoglycan biosynthetic pathway. The short black bar represents an undecaprenyl group, the circled P represents a phosphate group, the capital letter “M” surrounded by a hexagon represents an N‐acetyl muramic acid (MurNAc), and the capital letter “G” surrounded by a hexagon represents an N‐acetyl glucosamine (GlcNAc). At the inside of the cytoplasmic membrane, uridine diphosphate (UDP)‐MurNAc pentapeptide and UDP‐GlcNAc are condensed with C55P, reactions catalyzed by MraY and MurG, respectively, to generate lipid II. The generated lipid II is transported from the inside to the outside of the cytoplasmic membrane by MurJ. The disaccharide pentapeptide is incorporated into peptidoglycan chains by penicillin‐binding proteins. The released C55PP is dephosphorylated by BacA, PgpB, and YbjG to generate C55P. C55P is transported from the outside to the inside by UptA and then recycled. In the de novo synthesis, C55PP is synthesized in the cytoplasm. There are two possibilities for the de novo synthesis of C55P. The first one is the dephosphorylation of C55PP at the cytoplasmic side by an unidentified C55PP phosphatase that acts inside of the cytoplasmic membrane (*). The second one is the dephosphorylation of C55PP by BacA or PAP2 enzyme after the translocation of C55PP from the inside to the outside of the cytoplasmic membrane (**). The latter mechanism requires the flippases that enhance the translocation of C55PP and C55P across the cytoplasmic membrane
Paper: Analysis of the regulation of undecaprenyl diphosphate dephosphorylation in Escherichia coli
. Tomotaka Jitsukawa, et al. FEBS Open Bio. 2025 Sep;15(9). PMC12401180, F1
Pathway figure: Function of C55P in Escherichia coli
